Reaction: Lactoyl-CoA = Acrylyl CoA + H2O
Not balanced or not checked.
Compounds:
- Lactoyl-CoA (MNXM726797; biggM:laccoa)
- Acrylyl CoA (MNXM739211; biggM:pp2coa)
- H2O (WATER; mnx:WATER), H2O, charge 0, SMILES [H]O[H]

The same reaction in each source database:
- BiGG: H2O H2O + Acrylyl CoA = Lactoyl-CoA

Names: Lactoyl coA dehydratase; lactoyl-CoA dehydratase
EC numbers: 4.2.1.54 (lactoyl-CoA dehydratase)
Source identifiers: BiGG LCD
MetaNetX MNXR145413
